Pathway: L-threonine biosynthesis
Organism: Halobacterium salinarum (strain ATCC 700922 / JCM 11081 / NRC-1) (Halobacterium halobium)

Class: Amino-acid biosynthesis

Sub-pathway: L-threonine from L-aspartate
Step 4 of 5: Homoserine kinase, gene thrB (VNG_1797G), UniProt Q9HP55, EC 2.7.1.39
  L-homoserine + ATP = O-phospho-L-homoserine + ADP + H(+) [RHEA:13985]
  Location: Cytoplasm
  Function: Catalyzes the ATP-dependent phosphorylation of L-homoserine to L-homoserine phosphate.
  Evidence for the pathway: by sequence model
